Relations of Homo sapiens LINC01807 in Comparative Toxicogenomics Database, through Pathway Commons

LINC01807 is affected by Aflatoxin B2 alpha [PMID 30157460].